Acetyl-CoA biosynthesis in Clostridium novyi (strain NT)

Class: Metabolic intermediate biosynthesis

Sub-pathway: acetyl-CoA from acetate
Step 1 of 2: Acetate kinase, gene ackA (NT01CX_2224), UniProt A0Q0Z5, EC 2.7.2.1
  acetate + ATP = acetyl phosphate + ADP [RHEA:11352]
  Cofactors: Mg(2+), Mn(2+)
  Location: Cytoplasm
  Function: Catalyzes the formation of acetyl phosphate from acetate and ATP. Can also catalyze the reverse reaction.
  Evidence for the pathway: by sequence model
